MNXR121387: reaction in the MetaNetX namespace

Reaction: N-acetyl-D-glucosaminyl-tunicaminyl-uracil (MNXM1100887) + an acyl-[acyl-carrier protein] (MNXM729093) = a soluble [acyl-carrier protein] (MNXM740695) + a tunicamycin (MNXM741008)
Not balanced or not checked.
EC numbers: 2.3.1.M33

The same reaction in each source database:
- MetaCyc RXN-18074: an acyl-[acyl-carrier protein] + N-acetyl-D-glucosaminyl-tunicaminyl-uracil => a tunicamycin + a soluble [acyl-carrier protein] + H+
